Pathway figure: IL-6 signalling pathways
Paper: Targeting the IL-6/JAK/STAT3 signalling axis in cancer. Daniel E. Johnson, et al. Nat Rev Clin Oncol. ;15(4):234-248. PMC5858971, F1
Possible Homo sapiens genes, matched automatically to the figure's text: ADAM10, ADAM17, STAT3

Caption: a | In the classic IL-6 signalling pathway, IL-6 binds to the membrane-bound IL-6 receptor-α (subsequently referred to as IL-6R), thus inducing formation of a heterohexameric complex consisting of two molecules each of IL-6, IL-6R, and the IL-6 receptor subunit-β (gp130). Formation of this complex results in activation of the JAK/STAT3 signalling pathway, leading to the transcription of STAT3 target genes. The IL-6/IL-6R/gp130 complex can also activate the PI3K/AKT/mTOR (mechanistic target of rapamycin) and RAS/RAF/MEK/ERK pathways (not pictured). b | In the IL-6 trans-signalling pathway, soluble IL-6R (sIL-6R) binds to IL-6. sIL-6R can be generated by alternative splicing of IL6R mRNA or cleavage of membrane-bound IL-6R by disintegrin and metalloproteinase domain-containing protein 170(ADAM10) or ADAM17. When IL-6 binds with sIL-6R, this complex is then able to bind to and induce the dimerization of gp130, leading to the activation of downstream signalling pathways (as described above for classic IL-6 signalling pathways). gp130 is ubiquitously expressed, although the IL-6R is expressed in only a limited number of cell types. Trans-signalling via sIL-6R enables IL-6 to act on cells with limited or absent IL-6R expression. IL-6 trans-signalling can be negatively regulated by soluble gp130 (sgp130), which is generated by alternative splicing. This molecule competes with membrane-bound gp130 for binding to the IL-6–sIL-6R complex, thereby inhibiting IL-6 trans-signalling but not the classic IL-6 signalling pathway.
